Vitamin B 12
Sus scrofa, Comparative Toxicogenomics Database, MeSH D014805

Interactions in context:
- [Betaine co-treated with Folic Acid co-treated with Choline co-treated with Vitamin B 12] promotes the reaction [bisphenol A results in decreased expression of CAT protein] (PMID 29129240)
- [Betaine co-treated with Folic Acid co-treated with Choline co-treated with Vitamin B 12] results in increased expression of CAT mRNA (PMID 29129240)
- [Betaine co-treated with Folic Acid co-treated with Choline co-treated with Vitamin B 12] results in increased expression of CAT protein (PMID 29129240)
- [Betaine co-treated with Choline co-treated with Vitamin B 12 co-treated with Folic Acid] results in increased expression of DNMT1 mRNA (PMID 28445388)
- [Betaine co-treated with Choline co-treated with Vitamin B 12 co-treated with Folic Acid] inhibits the reaction [bisphenol A results in decreased expression of DNMT3A mRNA] (PMID 28445388)
- [Betaine co-treated with Choline co-treated with Vitamin B 12 co-treated with Folic Acid] results in increased expression of DNMT3A mRNA (PMID 28445388)
- [Betaine co-treated with Folic Acid co-treated with Choline co-treated with Vitamin B 12] results in increased expression of GPX1 mRNA (PMID 29129240)
- [bisphenol A co-treated with [Betaine co-treated with Folic Acid co-treated with Choline co-treated with Vitamin B 12]] results in increased expression of GPX1 mRNA (PMID 29129240)
- [Betaine co-treated with Choline co-treated with Vitamin B 12 co-treated with Folic Acid] results in increased expression of MTHFR mRNA (PMID 28445388)
- [Betaine co-treated with Choline co-treated with Vitamin B 12 co-treated with Folic Acid] results in increased expression of SI mRNA (PMID 28445388)
- [Betaine co-treated with Choline co-treated with Vitamin B 12 co-treated with Folic Acid] inhibits the reaction [bisphenol A results in decreased expression of SLC15A1 mRNA] (PMID 28445388)
- [Betaine co-treated with Choline co-treated with Vitamin B 12 co-treated with Folic Acid] inhibits the reaction [bisphenol A results in decreased methylation of SLC15A1 promoter] (PMID 28445388)
- [Betaine co-treated with Choline co-treated with Vitamin B 12 co-treated with Folic Acid] results in increased expression of SLC15A1 mRNA (PMID 28445388)
- [Betaine co-treated with Choline co-treated with Vitamin B 12 co-treated with Folic Acid co-treated with bisphenol A] results in increased expression of SLC5A1 mRNA (PMID 28445388)
- [Betaine co-treated with Choline co-treated with Vitamin B 12 co-treated with Folic Acid] results in increased expression of SLC5A1 mRNA (PMID 28445388)
- [Betaine co-treated with Folic Acid co-treated with Choline co-treated with Vitamin B 12] results in increased expression of SOD1 mRNA (PMID 29129240)

Effects on cell and tissue processes:
- [Betaine co-treated with Folic Acid co-treated with Choline co-treated with Vitamin B 12] results in increased cell redox homeostasis, in Liver (PMID 29129240)
- [[Betaine co-treated with Folic Acid co-treated with Choline co-treated with Vitamin B 12] results in increased cell redox homeostasis] which results in increased abundance of Antioxidants, in Liver (PMID 29129240)
- [bisphenol A co-treated with [Betaine co-treated with Folic Acid co-treated with Choline co-treated with Vitamin B 12]] results in increased cell redox homeostasis, in Fetal Blood (PMID 29129240)
- [[bisphenol A co-treated with [Betaine co-treated with Folic Acid co-treated with Choline co-treated with Vitamin B 12]] results in increased cell redox homeostasis] which results in increased abundance of Antioxidants, in Fetal Blood (PMID 29129240)
- [bisphenol A co-treated with [Betaine co-treated with Folic Acid co-treated with Choline co-treated with Vitamin B 12]] results in increased glutathione metabolic process, in Chorioallantoic Membrane (PMID 29129240)
- [[bisphenol A co-treated with [Betaine co-treated with Folic Acid co-treated with Choline co-treated with Vitamin B 12]] results in increased glutathione metabolic process] which results in increased abundance of Glutathione Disulfide, in Chorioallantoic Membrane (PMID 29129240)
- [Betaine co-treated with Folic Acid co-treated with Choline co-treated with Vitamin B 12] affects homocysteine metabolic process, in Blood (PMID 29129240)
- [[Betaine co-treated with Folic Acid co-treated with Choline co-treated with Vitamin B 12] affects homocysteine metabolic process] which results in decreased abundance of Homocysteine, in Blood (PMID 29129240)
- [Betaine co-treated with Choline co-treated with Vitamin B 12 co-treated with Folic Acid] inhibits the reaction [bisphenol A affects intestinal epithelial cell development], in Intestines, Jejunum (PMID 28445388)
- [Betaine co-treated with Folic Acid co-treated with Choline co-treated with Vitamin B 12] inhibits the reaction [bisphenol A results in increased lipid oxidation], in Blood (PMID 29129240)
- [Betaine co-treated with Folic Acid co-treated with Choline co-treated with Vitamin B 12] inhibits the reaction [bisphenol A results in increased lipid oxidation], in Liver (PMID 29129240)
- [Betaine co-treated with Folic Acid co-treated with Choline co-treated with Vitamin B 12] inhibits the reaction [[bisphenol A results in increased lipid oxidation] which results in increased abundance of Malondialdehyde], in Blood (PMID 29129240)
- [Betaine co-treated with Folic Acid co-treated with Choline co-treated with Vitamin B 12] inhibits the reaction [[bisphenol A results in increased lipid oxidation] which results in increased abundance of Malondialdehyde], in Liver (PMID 29129240)
- [Betaine co-treated with Folic Acid co-treated with Choline co-treated with Vitamin B 12] inhibits the reaction [bisphenol A results in increased negative regulation of superoxide dismutase activity], in Fetal Blood (PMID 29129240)
- [Betaine co-treated with Folic Acid co-treated with Choline co-treated with Vitamin B 12] results in increased positive regulation of glutathione peroxidase activity, in Blood (PMID 29129240)
- [Betaine co-treated with Folic Acid co-treated with Choline co-treated with Vitamin B 12] results in increased positive regulation of glutathione peroxidase activity, in Liver (PMID 29129240)
- [Betaine co-treated with Folic Acid co-treated with Choline co-treated with Vitamin B 12] results in increased positive regulation of glutathione peroxidase activity, in Chorioallantoic Membrane (PMID 29129240)
- bisphenol A inhibits the reaction [[Betaine co-treated with Folic Acid co-treated with Choline co-treated with Vitamin B 12] results in increased positive regulation of glutathione peroxidase activity], in Blood (PMID 29129240)
- [Betaine co-treated with Folic Acid co-treated with Choline co-treated with Vitamin B 12] results in increased positive regulation of nitric-oxide synthase activity, in Chorioallantoic Membrane (PMID 29129240)
- [bisphenol A co-treated with [Betaine co-treated with Folic Acid co-treated with Choline co-treated with Vitamin B 12]] results in increased positive regulation of organ growth, in Placenta (PMID 29129240)
- [Betaine co-treated with Folic Acid co-treated with Choline co-treated with Vitamin B 12] results in increased positive regulation of superoxide dismutase activity, in Blood (PMID 29129240)
- [Betaine co-treated with Choline co-treated with Vitamin B 12 co-treated with Folic Acid] inhibits the reaction [bisphenol A results in decreased sucrose alpha-glucosidase activity], in Intestines, Jejunum (PMID 28445388)
